Relations of Homo sapiens CRYBA4 in Comparative Toxicogenomics Database, through Pathway Commons
Pathway Commons computed the links between genes from records about chemicals. Many just mean that two genes share a chemical or a treatment in the cited papers.

CRYBA4 has its expression controlled by NOG [PMID 27188386].
CRYBA4 is affected by CGP 52608 [PMID 28238834]; aflatoxin B1 [PMID 27153756]; belinostat [PMID 26272509, 27188386]; benzo[a]pyrene [PMID 27901495]; butanal [PMID 26079696]; cadmium dichloride [PMID 21457566]; dorsomorphin [PMID 27188386]; hydralazine [PMID 17183730]; mercury dibromide [PMID 26272509, 27188386]; methylmercury chloride [PMID 28001369]; panobinostat [PMID 26272509, 27188386]; paracetamol [PMID 22230336]; phenylmercury acetate [PMID 26272509, 27188386]; trichostatin A [PMID 24935251]; valproic acid [PMID 17183730, 23179753, 23774253, 24383497, 24935251, 25979313 and 3 more].
CRYBA4 is in a complex with RORA.